Pathway Analysis Reveals Common Pro-Survival Mechanisms of Metyrapone and Carbenoxolone after Traumatic Brain Injury
Pathway Analysis Reveals Common Pro-Survival Mechanisms of Metyrapone and Carbenoxolone after Traumatic Brain Injury. Helen L. Hellmich, et al. PLoS One. 2013;8(1):e53230. PMC3541279, F3

(A) Nuclear factor of activated T cells (NFAT) signaling at 24 h post-TBI. (B) Cyclic AMP-response element binding (CREB) protein signaling at 4 h post-TBI. (C) Protein kinase A (PKA) signaling at 4 h post-TBI. These signaling pathways are associated with cell survival, synaptic plasticity, development and regeneration. (See for symbol key).
